Automatic matches of the figure's words to Homo sapiens gene names (unchecked): EGFR, CXCL16, ACE2, NOX4
Automatic matches of the figure's words to Mus musculus gene names (unchecked): Egfr, Cxcl16, Ang3, Ang2, Ang4, Ang5, Ang6, Ace2, Nox4

Caption: Pathways of ADAM17 in the regulation of tubular epithelial cells, mesangial cells and podocytes. In response to kidney injury, ADAM17 activates the epidermal growth factor receptor pathway by inducing the MEK/ERK signaling, the JAK/STAT signaling and the NFκB signaling, which induces proinflammatory factors upregulation, inflammatory cell infiltration, and profibrotic factors release. The increased ADAM17-mediated ACE2 shedding exacerbates the imbalance of RAS, which increases inflammation and fibrosis in a looping feedback manner. And ADAM17 is involved in shedding membrane-bound IL-6 receptor and activating the IL-6 trans-signaling, which mediates renal inflammation and fibrosis by inducing the MAPK/ERK signaling, the JAK/STAT signaling, and the PI3K/AKT1 signaling. Moreover, ADAM17 mediates the release of CXCL16, which induces T cells and macrophages infiltration. In addition, the shedding of NADPH oxidase 4 (Nox4) mediating ROS upregulation and matrix accumulation known to be implicated by ADAM17.
Paper: ADAMs family in kidney physiology and pathology. Huanhuan Zhu, et al. EBioMedicine. 2021 Oct;72:103628. PMC8517843, F3
Pathway figure: ADAMs family in kidney physiology and pathology
